Proteasomal Pup-dependent pathway in Mycobacterium sp. (strain JLS)

Class: Protein degradation

Member: Proteasome-associated ATPase, gene mpa (Mjls_3144), UniProt A3Q196
  Function: ATPase which is responsible for recognizing, binding, unfolding and translocation of pupylated proteins into the bacterial 20S proteasome core particle. May be essential for opening the gate of the 20S proteasome via an interaction with its C-terminus, thereby allowing substrate entry and access to the site of proteolysis. Thus, the C-termini of the proteasomal ATPase may function like a 'key in a lock' to induce gate opening and therefore regulate proteolysis.
  Evidence for the pathway: by sequence model
Member: Pup--protein ligase, gene pafA (Mjls_2504), UniProt A3PZG1, EC 6.3.1.19
  ATP + [prokaryotic ubiquitin-like protein]-L-glutamate + [protein]-L-lysine = ADP + phosphate + N(6)-([prokaryotic ubiquitin-like protein]-gamma-L-glutamyl)-[protein]-L-lysine.
  Evidence for the pathway: by sequence model
Member: Proteasome subunit alpha, gene prcA (Mjls_3140), UniProt A3Q192
  Regulation: The formation of the proteasomal ATPase ARC-20S proteasome complex, likely via the docking of the C-termini of ARC into the intersubunit pockets in the alpha-rings, may trigger opening of the gate for substrate entry. Interconversion between the open-gate and close-gate conformations leads to a dynamic regulation of the 20S proteasome proteolysis activity.
  Location: Cytoplasm
  Function: Component of the proteasome core, a large protease complex with broad specificity involved in protein degradation.
  Evidence for the pathway: by sequence model
Member: Proteasome subunit beta, gene prcB (Mjls_3141), UniProt A3Q193, EC 3.4.25.1
  Cleavage of peptide bonds with very broad specificity.
  Regulation: The formation of the proteasomal ATPase ARC-20S proteasome complex, likely via the docking of the C-termini of ARC into the intersubunit pockets in the alpha-rings, may trigger opening of the gate for substrate entry. Interconversion between the open-gate and close-gate conformations leads to a dynamic regulation of the 20S proteasome proteolysis activity.
  Location: Cytoplasm
  Evidence for the pathway: by sequence model
Member: Prokaryotic ubiquitin-like protein Pup, gene pup (Mjls_3142), UniProt A3Q194
  Function: Protein modifier that is covalently attached to lysine residues of substrate proteins, thereby targeting them for proteasomal degradation. The tagging system is termed pupylation.
  Evidence for the pathway: by sequence model
